PLM2 (SGD:S000002909)
GO-CAM causal activity model. Organism: Saccharomyces cerevisiae S288C.

Annotated activities:
- PLM2 has chromatin binding [direct assay: PMID 12464632]
- PLM2 acts in DNA damage response [genetic interaction: PMID 12760057]
Other statements:
- PLM2 (located in chromatin) [direct assay: PMID 12464632]